lysophosphatidylinositol
Homo sapiens, Comparative Toxicogenomics Database, MeSH C025449

Lysophosphatidylinositol results in decreased activity of protein:
- PON1 (PMID 15375178)

Interactions in context:
- (1-(2-morpholin-4-yl-ethyl)-1H-indol-3-yl)-(2,2,3,3-tetramethylcyclopropyl)methanone inhibits the reaction [lysophosphatidylinositol binds to and results in increased activity of GPR55 protein] (PMID 27429655)
- 1-(5-fluoropentyl)-3-(4-methyl-1-naphthoyl)indole analog inhibits the reaction [lysophosphatidylinositol binds to and results in increased activity of GPR55 protein] (PMID 27429655)
- (1-pentyl-1H-indol-3-yl)(2,2,3,3-tetramethylcyclopropyl)methanone inhibits the reaction [lysophosphatidylinositol binds to and results in increased activity of GPR55 protein] (PMID 27429655)
- 1-pentyl-3-(1-naphthoyl)indole analog inhibits the reaction [lysophosphatidylinositol binds to and results in increased activity of GPR55 protein] (PMID 27429655)
- 3-(2-hydroxy-4-(1,1-dimethylheptyl)phenyl)-4-(3-hydroxypropyl)cyclohexanol inhibits the reaction [lysophosphatidylinositol binds to and results in increased activity of GPR55 protein] (PMID 27429655)
- (4-ethyl-1-naphthalenyl)(1-(5-fluoropentyl)-1H-indol-3-yl)methanone inhibits the reaction [lysophosphatidylinositol binds to and results in increased activity of GPR55 protein] (PMID 27429655)
- Dronabinol inhibits the reaction [lysophosphatidylinositol binds to and results in increased activity of GPR55 protein] (PMID 27429655)
- Indoles analog inhibits the reaction [lysophosphatidylinositol binds to and results in increased activity of GPR55 protein] (PMID 27429655)
- lysophosphatidylinositol binds to and results in increased activity of GPR55 protein (PMID 27429655)
- N-(1-adamantyl)-1-pentylindazole-3-carboxamide analog inhibits the reaction [lysophosphatidylinositol binds to and results in increased activity of GPR55 protein] (PMID 27429655)
- N-(adamantan-1-yl)-1-(5-fluoropentyl)-1H-indole-3-carboxamide inhibits the reaction [lysophosphatidylinositol binds to and results in increased activity of GPR55 protein] (PMID 27429655)
- N-(adamtan-1-yl)-1-pentyl-1H-indole-3-carboxamide inhibits the reaction [lysophosphatidylinositol binds to and results in increased activity of GPR55 protein] (PMID 27429655)
- XLR-11 analog inhibits the reaction [lysophosphatidylinositol binds to and results in increased activity of GPR55 protein] (PMID 27429655)
- lysophosphatidylinositol inhibits the reaction [PON1 protein results in increased hydrolysis of Paraoxon] (PMID 15375178)

Effects on cell and tissue processes:
- (1-(2-morpholin-4-yl-ethyl)-1H-indol-3-yl)-(2,2,3,3-tetramethylcyclopropyl)methanone inhibits the reaction [[lysophosphatidylinositol binds to and results in increased activity of GPR55 protein] which results in increased desensitization of G protein-coupled receptor signaling pathway by arrestin], in CHO Cells (PMID 27429655)
- 1-(5-fluoropentyl)-3-(4-methyl-1-naphthoyl)indole analog inhibits the reaction [[lysophosphatidylinositol binds to and results in increased activity of GPR55 protein] which results in increased desensitization of G protein-coupled receptor signaling pathway by arrestin], in CHO Cells (PMID 27429655)
- (1-pentyl-1H-indol-3-yl)(2,2,3,3-tetramethylcyclopropyl)methanone inhibits the reaction [[lysophosphatidylinositol binds to and results in increased activity of GPR55 protein] which results in increased desensitization of G protein-coupled receptor signaling pathway by arrestin], in CHO Cells (PMID 27429655)
- 1-pentyl-3-(1-naphthoyl)indole analog inhibits the reaction [[lysophosphatidylinositol binds to and results in increased activity of GPR55 protein] which results in increased desensitization of G protein-coupled receptor signaling pathway by arrestin], in CHO Cells (PMID 27429655)
- 3-(2-hydroxy-4-(1,1-dimethylheptyl)phenyl)-4-(3-hydroxypropyl)cyclohexanol inhibits the reaction [[lysophosphatidylinositol binds to and results in increased activity of GPR55 protein] which results in increased desensitization of G protein-coupled receptor signaling pathway by arrestin], in CHO Cells (PMID 27429655)
- (4-ethyl-1-naphthalenyl)(1-(5-fluoropentyl)-1H-indol-3-yl)methanone inhibits the reaction [[lysophosphatidylinositol binds to and results in increased activity of GPR55 protein] which results in increased desensitization of G protein-coupled receptor signaling pathway by arrestin], in CHO Cells (PMID 27429655)
- Dronabinol inhibits the reaction [[lysophosphatidylinositol binds to and results in increased activity of GPR55 protein] which results in increased desensitization of G protein-coupled receptor signaling pathway by arrestin], in CHO Cells (PMID 27429655)
- Indoles analog inhibits the reaction [[lysophosphatidylinositol binds to and results in increased activity of GPR55 protein] which results in increased desensitization of G protein-coupled receptor signaling pathway by arrestin], in CHO Cells (PMID 27429655)
- [lysophosphatidylinositol binds to and results in increased activity of GPR55 protein] which results in increased desensitization of G protein-coupled receptor signaling pathway by arrestin, in CHO Cells (PMID 27429655)
- N-(1-adamantyl)-1-pentylindazole-3-carboxamide analog inhibits the reaction [[lysophosphatidylinositol binds to and results in increased activity of GPR55 protein] which results in increased desensitization of G protein-coupled receptor signaling pathway by arrestin], in CHO Cells (PMID 27429655)
- N-(adamantan-1-yl)-1-(5-fluoropentyl)-1H-indole-3-carboxamide inhibits the reaction [[lysophosphatidylinositol binds to and results in increased activity of GPR55 protein] which results in increased desensitization of G protein-coupled receptor signaling pathway by arrestin], in CHO Cells (PMID 27429655)
- N-(adamtan-1-yl)-1-pentyl-1H-indole-3-carboxamide inhibits the reaction [[lysophosphatidylinositol binds to and results in increased activity of GPR55 protein] which results in increased desensitization of G protein-coupled receptor signaling pathway by arrestin], in CHO Cells (PMID 27429655)
- XLR-11 analog inhibits the reaction [[lysophosphatidylinositol binds to and results in increased activity of GPR55 protein] which results in increased desensitization of G protein-coupled receptor signaling pathway by arrestin], in CHO Cells (PMID 27429655)
